RHEA:74975: a (3R)-3-isocyanyl-fatty acyl-AMP + holo-[ACP] = a (3R)-3-isocyanyl-fatty acyl-[ACP] + AMP + H(+)

Participants:
- a (3R)-3-isocyanyl-fatty acyl-AMP [(3R)-3-isocyanoyl-fatty acid adenylate(1−)]: CHEBI:194104; formula C14H15N6O8PR, charge -1; SMILES *[C@H](CC(=O)OP(=O)([O-])OC[C@H]1O[C@@H](n2cnc3c(N)ncnc32)[C@H](O)[C@@H]1O)[N+]#[C-]
- holo-[ACP]: GENERIC:9685; reactive part O-(pantetheine-4'-phosphoryl)-L-serine residue (CHEBI:64479)
- a (3R)-3-isocyanyl-fatty acyl-[ACP]: GENERIC:18454; reactive part a O-[S-((3R)-3-isocyanoyl-fatty acyl)pantetheine-4'-phosphoryl]-L-serine residue (CHEBI:194105)
- AMP [adenosine 5'-monophosphate(2−)]: CHEBI:456215; formula C10H12N5O7P, charge -2; SMILES Nc1ncnc2c1ncn2[C@@H]1O[C@H](COP(=O)([O-])[O-])[C@@H](O)[C@H]1O
- H(+) [hydron]: CHEBI:15378; formula H, charge 1; SMILES [H+]
Reaction SMILES (left to right): *[C@H](CC(=O)OP(=O)([O-])OC[C@H]1O[C@@H](N2C=NC3=C2N=CN=C3N)[C@H](O)[C@@H]1O)[N+]#[C-].*N[C@@H](COP(=O)([O-])OCC(C)(C)[C@@H](O)C(=O)NCCC(=O)NCCS)C(*)=O>>*N[C@@H](COP(=O)([O-])OCC(C)(C)[C@@H](O)C(=O)NCCC(=O)NCCSC(=O)C[C@@H](*)[N+]#[C-])C(*)=O.NC1=NC=NC2=C1N=CN2[C@@H]1O[C@H](COP(=O)([O-])[O-])[C@@H](O)[C@H]1O.[H+]
Status: approved, chemically balanced.
Cross-references: MetaCyc RXN-23246
Comment: RHEA:74975 part of RHEA:74955
General form of 1 reaction(s):
- (3R)-3-isocyanylbutanoyl-AMP + holo-[ACP] = (3R)-3-isocyanylbutanoyl-[ACP] + AMP + H(+) (RHEA:74983)

Enzymes curated in Swiss-Prot (4 proteins, 4 organisms):
- Mycobacterium marinum (strain ATCC BAA-535 / M): mmaC, Fatty acid--[acyl-carrier-protein] ligase MmaC (B2HKM1; physiological direction left-to-right; by similarity)
- Mycobacterium tuberculosis (strain ATCC 25618 / H37Rv): fadD10, Medium/long-chain-fatty-acid--[acyl-carrier-protein] ligase FadD10 (P9WQ55; physiological direction left-to-right; by similarity)
- Mycobacterium tuberculosis (strain CDC 1551 / Oshkosh): fadD10, Medium/long-chain-fatty-acid--[acyl-carrier-protein] ligase FadD10 (P9WQ54; physiological direction left-to-right; by similarity)
- Streptomyces coeruleorubidus: scoC, Fatty acid--[acyl-carrier-protein] ligase ScoC (P0DX14; physiological direction left-to-right; curator inference; PMID:29906336)

Literature: PMID:29906336
